Regulator: NRIP2 (nuclear receptor interacting protein 2)
Species: Homo sapiens
Database: CollecTRI2
Regulator class: candidate transcription cofactor
Content: signed links from curated resources and from text mining of abstracts (ExTRI2); counts in brackets are statements of an increase or a decrease

Activated targets (2):
- CTNNB1 (catenin beta 1): ExTRI2 (4 up, 0 down); PMID 35004680
- SNAI1 (snail family transcriptional repressor 1): ExTRI2; PMID 35004680

Repressed targets (1):
- HBP1 (HMG-box transcription factor 1): ExTRI2; PMID 28137278

Targets with no sign in the literature, given a positive sign by the database's default rules (1):
- RORB (RAR related orphan receptor B): ExTRI2; PMID 28137278
